# Esuberaprost sodium (USAN)
KEGG drug D10703

Properties
- Formula: C24H29O5. Na
- Exact mass: 420.1913
- Mol weight: 420.47

Efficacy
- Antihypertensive, Prostaglandin I2 receptor agonist

Targets
- PTGIR

Pathways of the targets
- Neuroactive ligand-receptor interaction (hsa04080)
- Vascular smooth muscle contraction (hsa04270)

Classification
- Target-based classification of drugs > G Protein-coupled receptors > Rhodopsin family > Prostacyclin > PTGIR

Comment
- Prostacycline derivative
- Treatment of pulmonary arterial hypertension
- Chemical structure group: DG01839

Cross-references
- CAS: 152695-53-9
- PubChem: 254741664
